A pathway in Homo sapiens.

Interactions (the order is not curated; it follows the arrows of the diagram):
1. VEGFA binds KDR
2. KDR -> SRC (inhibited by ROBO4)
3. SRC -> RAC1
4. RAC1 -> Angiogenesis (dashed line)
5. RAC1 -> Permeability (dashed line)
6. SLIT2 binds ROBO4

Genes and proteins (6): ROBO4, SLIT2, KDR, RAC1, VEGFA, SRC

Pathway name: ROBO4 and VEGF signaling crosstalk
Homo sapiens pathway, WikiPathways WP3943
This pathway was inferred from Mus musculus pathway "Robo4 and VEGF Signaling Pathways Crosstalk", WP3864 revision 89750, with a 100.0% conversion rate.
Classified as: regulatory pathway; Notch signaling pathway

This pathway is based on Figure 2 of "Robo4". The gene Robo4 plays a role in regulating vascular stability in mice. Robo4 inhibits the gene Notch1, which regulates tip cell formation, in order to create more tip cells. Robo4 also inhibits cell migration, decreasing vessel complexity. The combination of Slit2 and Robo4 inhibits the activation of Src by VEGF-165 and VEGFR2. This inhibition reduces vascular leakage of Evans Blue from retinal blood vessels. More experimentation is necessary to determine whether Robo4 will inhibit other members of the Src family. 

Proteins on this pathway have targeted assays available via the CPTAC Assay Portal.

References:
- Weitzman M et al. (2008) Robo4: a guidance receptor that regulates angiogenesis. Cell Adh Migr. PMID 19270536